Aspartyl-4-phosphate (cpd29967) in ModelSEED biochemistry

Formed in:
- ATP + Aspartate <=> ADP + Aspartyl-4-phosphate (rxn33955, EC 2.7.2.4)
Consumed in:
- NADPH + Aspartyl-4-phosphate <=> NADP + Phosphate + Asparatate Semialdehyde (rxn33956, EC 1.2.1.11)